Organism: Homo sapiens
EC: 3.2.2.-, 3.2.2.6, 2.4.99.20
Location: Membrane; Single-pass type II membrane protein
General function: Involved in NAD+ nucleosidase activity
Specific function: Synthesizes cyclic ADP-ribose, a second messenger for glucose-induced insulin secretion. Also has cADPr hydrolase activity. Also moonlights as a receptor in cells of the immune system.
Domains: Rib_hydrolayse (PF02267)

Reactions:
reaction R00102 (experimental data)
reaction R00119 (experimental data)

Pathways:
Calcium signaling pathway (map04020); Epstein-Barr virus infection (map05169); Hematopoietic cell lineage (map04640); Nicotinate and nicotinamide metabolism (map00760); Pancreatic secretion (map04972); Salivary secretion (map04970)

Associated metabolites:
NAD; NADP; Adenosine diphosphate ribose; Niacinamide; NADH; Water; ADP-ribose 2'-phosphate; ADP; (E)-3-(2,3-Dihydroxyphenyl)-2-propenoic acid; Cyclic ADP-ribose

Gene Ontology:
Biological process: positive regulation of insulin secretion; response to drug; long term synaptic depression; response to retinoic acid; positive regulation of cell growth; positive regulation of B cell proliferation; response to hypoxia; response to estradiol stimulus; negative regulation of transcription, DNA-dependent; positive regulation of transcription, DNA-dependent; negative regulation of apoptotic process; apoptotic signaling pathway; B cell receptor signaling pathway; elevation of cytosolic calcium ion concentration; female pregnancy; negative regulation of bone resorption; positive regulation of vasoconstriction; response to hydroperoxide; response to interleukin-1; response to progesterone stimulus
Cellular component: integral to membrane; plasma membrane; nucleus; cell surface
Function: binding; catalytic activity; hydrolase activity; hydrolase activity, acting on glycosyl bonds; hydrolase activity, hydrolyzing n-glycosyl compounds; nad+ nucleosidase activity
Molecular function: nucleotide binding; NAD+ nucleosidase activity; phosphorus-oxygen lyase activity
Process: metabolic process

References:
PMID 19159218, PMID 19349973, PMID 15489334, PMID 14759258, PMID 2319135, PMID 9074508, PMID 1471258, PMID 8253715, PMID 7961800, PMID 16154090, PMID 9754820

Protein: ADP-ribosyl cyclase 1 (gene CD38, UniProt P28907, HMDBP00918, locus 4p15); also called CD38 antigen, Cyclic ADP-ribose hydrolase 1, T10, cADPr hydrolase 1